(enterobacterial common antigen)x3 undecaprenyl-diphosphate (cpd15456) in ModelSEED biochemistry

formula C127H198N9O52P2, charge -5, mass 2742.0; SMILES CC(=O)N[C@@H]1[C@H](O[C@H]2[C@H](O)[C@@H](NC(C)=O)[C@@H](O[C@@H]3[C@@H](O)[C@@H](O[C@H]4[C@H](O)[C@H](NC(C)=O)[C@H](O[C@H]5[C@H](O)[C@@H](NC(C)=O)[C@@H](O[C@@H]6[C@@H](O)[C@@H](O[C@H]7[C@H](O)[C@H](NC(C)=O)[C@H](O[C@H]8[C@H](O)[C@@H](NC(C)=O)[C@@H](OP(=O)([O-])OP(=O)([O-])OC/C=C(/C)CC/C=C(/C)CC/C=C(/C)CC/C=C(/C)CC/C=C(/C)CC/C=C(/C)CC/C=C(/C)CC/C=C(/C)CC/C=C(\C)CC/C=C(\C)CCC=C(C)C)O[C@@H]8CO)O[C@@H]7C(=O)[O-])O[C@H](C)[C@@H]6NC(C)=O)O[C@@H]5CO)O[C@@H]4C(=O)[O-])O[C@H](C)[C@@H]3NC(C)=O)O[C@@H]2CO)O[C@H](C(=O)[O-])[C@@H](O[C@H]2O[C@H](C)[C@H](NC(C)=O)[C@H](O)[C@H]2O)[C@@H]1O; InChIKey GPIOMJJQJHAZOP-SDWVYRDESA-I

Synonyms: (enterobacterial common antigen)3 undecaprenyl-diphosphate

MetaCyc CPD0-2139; BiGG eca3und

Formed in:
- (enterobacterial common antigen)x2 undecaprenyl-diphosphate + Undecaprenyl-diphospho N-acetylglucosamine-N-acetylmannosaminuronate-N-acetamido-4,6-dideoxy-D-galactose <=> H+ + Bactoprenyl diphosphate + (enterobacterial common antigen)x3 undecaprenyl-diphosphate (rxn08409)
Consumed in:
- (enterobacterial common antigen)x3 undecaprenyl-diphosphate + Undecaprenyl-diphospho N-acetylglucosamine-N-acetylmannosaminuronate-N-acetamido-4,6-dideoxy-D-galactose <=> H+ + Bactoprenyl diphosphate + (enterobacterial common antigen)x4 undecaprenyl-diphosphate (rxn08410)